superpathway of anthocyanin biosynthesis (from delphinidin 3-O-glucoside)

Organisms with evidence: Clitoria ternatea, Gentiana triflora, Ipomoea nil, Ipomoea purpurea, Perilla frutescens
Source: MetaCyc
The source copy stores no step order; order and directions below are inferred from shared metabolites.

Reaction steps:
1. UDP-α-D-glucose + delphinidin-3-O-β-D-glucoside => delphinidin 3,5-di-O-β-D-glucoside + UDP (EC 2.4.1.298; RXN-8228)
   enzyme: delphinidin 5-O-glucosyltrtansferase [Gentiana triflora], encoded by 5GT7 (B2NID7)
   enzyme: UDP-D-glucose:delphinidin-3-O-β-D-glucoside 5-O-glucosyltransferase, gene not recorded; inhibited by p-chloromercuribenzoate
   enzyme: delphinidin 3-O-glucoside 5-O-glucosyltransferase [Perilla frutescens], encoded by PF3R4
2. UDP-α-D-glucose + delphinidin 3,5-di-O-β-D-glucoside => H+ + delphinidin 3,3',5-tri-O-β-D-glucoside + UDP (EC 2.4.1.238; RXN-8231)
   enzyme: UDP-D-glucose:delphinidin-3,5-diglucoside -O-β-D-glucosyltransferase, gene not recorded (protein anthocyanin 3'-glucosyltransferase); activated by Al3+, Co2+; inhibited by UDP (competitive)
   enzyme: UDP-D-glucose:delphinidin-3,5-diglucoside -O-beta-D-glucosyltransferase [Gentiana triflora], encoded by 3'GT
3. delphinidin 3,3',5-tri-O-β-D-glucoside + (E)-caffeoyl-CoA => delphinidin 3-O-glucosyl-5-O-(caffeoylglucoside-3'-O-glucoside) + coenzyme A (EC 2.3.1.-; RXN-8232)
   enzyme: caffeoyl-CoA:delphinidin-3,5,3'-triglucoside 5-O-glucoside-6-O-hydroxycinnamoyltransferase, gene not recorded (protein anthocyanin 5-(6'''-hydroxycinnamoyltransferase)); activated by Mn2+, Zn2+; inhibited by p-chloromercuribenzoate
   enzyme: caffeoyl-CoA:delphinidin-3,5,3'-triglucoside 5-O-glucoside-6-O-hydroxycinnamoyltransferase [Gentiana triflora], encoded by pGAT4; located in cytosol
4. delphinidin 3,5-di-O-β-D-glucoside + (E)-caffeoyl-CoA => delphinidin 3-O-glucosyl-5-O-caffeoylglucoside + coenzyme A (EC 2.3.1.153; RXN-8233)
   enzyme: caffeoyl-CoA:delphinidin-3,5-diglucoside 5-O-glucoside-6-O-hydroxycinnamoyltransferase, gene not recorded (protein anthocyanin 5-(6'''-hydroxycinnamoyltransferase)); activated by Zn2+, Mn2+; inhibited by p-chloromercuribenzoate
   enzyme: caffeoyl-CoA:delphinidin-3,5-diglucoside 5-O-glucoside-6-O-hydroxycinnamoyltransferase [Gentiana triflora], encoded by pGAT4; located in cytosol
   follows step 1
5. UDP-α-D-glucose + delphinidin 3-O-glucosyl-5-O-caffeoylglucoside => H+ + delphinidin 3-O-glucosyl-5-O-(caffeoylglucoside-3'-O-glucoside) + UDP (EC 2.4.1.298; RXN-8234)
   enzyme: UDP-D-glucose:delphinidin 3-O-glucosyl-5-O-caffeoylglucoside -O-β-D-glucosyltransferase, gene not recorded (protein anthocyanin 3'-glucosyltransferase); activated by Co2+, Al3+; inhibited by UDP (competitive)
   enzyme: UDP-D-glucose:delphinidin 3-O-glucosyl-5-O-caffeoylglucoside -O-beta-D-glucosyltransferase [Gentiana triflora], encoded by 3'GT
6. delphinidin 3-O-glucosyl-5-O-(caffeoylglucoside-3'-O-glucoside) + (E)-caffeoyl-CoA => gentiodelphin + coenzyme A (EC 2.3.1.-; RXN-8235)
   enzyme: caffeoyl-CoA:3-O-glucosyl-5-O-(caffeoylglucoside-3'-O-glucoside) 3'-O-hydroxycinnamoyltransferase, gene not recorded (protein anthocyanin 5-(6'''-hydroxycinnamoyltransferase))
   enzyme: caffeoyl-CoA:3-O-glucosyl-5-O-(caffeoylglucoside-3'-O-glucoside) 3'-O-hydroxycinnamoyltransferase [Gentiana triflora], encoded by pGAT4; located in cytosol
   follows step 3
7. delphinidin-3-O-β-D-glucoside + malonyl-CoA => delphinidin 3-O-(6''-O-malonyl)-β-glucoside + coenzyme A (EC 2.3.1.171; RXN-8206)
   enzyme: anthocyanin 3-O-β-glucoside-6''-O-malonyltransferase, gene not recorded
   enzyme: delphnidin 3-O-glucoside 6"-O-malonyltransferase [Chrysanthemum x morifolium], encoded by 3MaT1 (Q6WB13)
   enzyme: delphinidin 3-O-glucoside 6"-O-malonyltransferase [Chrysanthemum x morifolium], encoded by 3MaT2 (Q6WB12)
8. UDP-α-D-glucose + delphinidin 3-O-(6''-O-malonyl)-β-glucoside => delphinidin-3-O-(6''-O-malonyl)-β-glucoside-3'-O-β-glucoside + UDP + H+ (EC 2.4.1.249; RXN-8208)
   enzyme: anthocyanin 3'-O-glucosyltransferase, gene not recorded (protein delphinidin 3',5'-O-glucosyltransferase)
9. UDP-α-D-glucose + delphinidin-3-O-(6''-O-malonyl)-β-glucoside-3'-O-β-glucoside => ternatin C5 + UDP + H+ (EC 2.4.1.249; RXN-8209)
   enzyme: delphinidin 3',5'-O-glucosyltransferase, gene not recorded
10. UDP-α-D-glucose + delphinidin-3-O-β-D-glucoside => delphinidin 3-O-sophoroside + UDP (EC 2.4.1.-; RXN-8178)
   enzyme: delphinidin 3-O-glucoside 2''-O-glucosyltransferase, gene not recorded (protein anthocyanidin 3-O-glucoside 2''-O-glucosyltransferase)
   enzyme: delphinidin 3-O-glucoside 2''-O-glucosyltransferase [Ipomoea nil], encoded by Dusky
   enzyme: delphinidin 3-O-glucoside 2''-O-glucosyltransferase [Ipomoea purpurea], encoded by Ip3GGT

Genes (8): 5GT7, PF3R4, 3'GT, pGAT4, 3MaT1, 3MaT2, Dusky, Ip3GGT

Identifier: PWY-5310
Pathway class: Anthocyanin Biosynthesis
Sub-pathways: gentiodelphin biosynthesis; ternatin C5 biosynthesis
Linked pathways: delphinidin-3-O-β-D-glucoside -> anthocyanin biosynthesis (delphinidin 3-O-glucoside)
Expected taxonomic range: Spermatophyta
Expected taxonomic range: Magnoliopsida
References: PMID 9363752, 9881162, 12857844, 12482461, 15842621, 8991946

Summary:
General Background

The superpathway of anthocyanin biosynthesis that originates from delphinidin 3-O-glucoside comprises the formation of compounds such as ternatin C5, anthocyanidin sophoroside and gentiodelphin. Those anthocyanins are usually very stable pigments contributing to a wide variation of flower colors in different species.

Ternatins are a group of 15 polyacetylated delphinidin glucosides that confer blue color to the petals of butterfly pea (Clitoria ternatea). The general structure of ternatins consists of malonylated delphinidin 3,3',5'-triglucosides having 3',5'-side chains with alternating D-glucose and p-coumaric acid units of varying lengths [PMID 8991946, 12482461].

Antocyanidins often occur as sophoroside, i.e. a diglucoside that consists of glucose attached to the 2''-O-position of the 3-O-glucose moiety of anthocyanidins. The anthocyanidin that confers the bright blue color to Ipomoea nil (a member of the Convolvulacea) is a sophoroside that forms a complex with several caffeoyl residues, known as Wedding Bells anthocyanin (WBA). Reddish-brown flowers of dusky mutants of Ipomoea nil contain Heavenly Blue antocyanin (HBA) representing the most favorite flower hue for Japanese floriculturists [PMID 15842621].

Gentiodelphin, i.e. delphinidin 3-O-glucosyl-5-O-caffeoylglucoside-3'-O-caffeoylglucoside found in the genus Gentiana is a unusual stable anthocyanin conferring deep blue flower colors to this species [Goto82]. The stability of this compound has been proposed as an effect of the intramolecular stacking of acyl residues attached to the opposite sides of the A and B-ring sandwiching the corresponding anthocyanidin [Yoshida91].

About This Pathway

Ternatin C5: The simplest ternatin is ternatin C5 that is the starting point for the formation of the most complex ternatin, i.e. ternatin A1 and its intermediates. The characteristic glucosylation pattern of ternatins, the 3,3',5'-triglucosylated delphinidin is formed by the catalytic activity of 3' and 5'-position specific glucosyltransferases [Kazuma04] thought to be involved in the early biosynthetic pathway of ternatins following the 6''-O-malonysation of the delphinidin 3-O-glucoside.

Anthocyanin sophoroside: The crucial step in the formation of anthocyanidin sophoroside as precursors for HBA and WBA in Ipomoea is catalyzed by the anthocyanidin 3-O-glucoside 2-O''-glucosyltransferase (3GGT). The enzyme adds glucose to anthocyanidin 3-glucosides at the 2''-O-position of the glucose moiety forming the corresponding sophorosides. Although the enzyme accepts all three major anthocyanidin 3-O-glucoside, anthocyanidin 3,5-diglucoside are not suitable substrates for the 3GGT [PMID 15842621].

Gentiodelphin: The first committed step in the gentiodelphin biosynthesis is the 5-O-glucosylation of delphinidin 3-O-glucoside. The next steps that further decorate delphinidin 3,5-glucoside with caffeic acid and glucose are proposed to constitute a metabolic grid in the biosynthetic route towards gentiodelphin. Both possible routes, i.e. 3'-O-glucosylation followed by the aromatic 5-O-acylation or vice versa are displayed and thought to be present in Gentiana [PMID 9881162, 12857844]. The glucosyltransferases involved in the biosynthesis of gentiodelphin are highly position specific and follow a defined order which is the 3-O-glucosylation followed by the 5-O-glucosylation and the subsequent 3'-O-glucosylation of the delphinidin backbone [PMID 12857844]. The 5-aromatic acyltransferase [PMID 9363752, 9881162] can only acylate the 5-O-glucoside but not the 3, 7 or 3' positions of anthocyanins.
